Compound: [[Hydroxymethylglutaryl-CoA reductase (NADPH)]kinase]
KEGG compound C04749

Reactions
* ATP + Dephospho-[[hydroxymethylglutaryl-CoA reductase (NADPH)]kinase] <=> ADP + [[Hydroxymethylglutaryl-CoA reductase (NADPH)]kinase] (R04589, EC 2.7.11.3)

Comment
* Generic compound in reaction hierarchy

Cross-references
* PubChem: 7319
